Bupropion
Rattus norvegicus, Comparative Toxicogenomics Database, MeSH D016642

Bupropion results in increased expression of mRNA:
- Sod1 (PMID 10721683)

Interactions in context:
- CYP2B1 protein results in increased metabolism of Bupropion (PMID 28438436)
- [CYP2B1 protein results in increased metabolism of Bupropion] which results in increased chemical synthesis of hydroxybupropion (PMID 28438436)
- Bupropion inhibits the reaction [Adrenocorticotropic Hormone affects the expression of HTR2A mRNA] (PMID 18239281)

Effects on cell and tissue processes:
- Bupropion results in increased evoked excitatory postsynaptic potential, in CA1 Region, Hippocampal, Pyramidal Cells (PMID 34536444)
- Bupropion affects regulation of dopamine uptake involved in synaptic transmission, in Ventral Striatum (PMID 20478327)
- [diosmetin affects xenobiotic metabolic process] which results in decreased metabolism of Bupropion, in Microsomes, Liver (PMID 34843882)
